Pathway figure: Illustration shows the GPCR signaling pathway exploited by neuropeptides in insects to transmit signals regulating various physiological processes, including the mating behaviors
Paper: Insect Mating Behaviors: A Review of the Regulatory Role of Neuropeptides. Alfayo Ombuya, et al. Insects. 2025 May;16(5). PMC12112582, F4
Automatic matches of the figure's words to Homo sapiens gene names (unchecked): PROC, PDF, NPS

Caption: The illustration shows the GPCR signaling pathway exploited by neuropeptides in insects to transmit signals regulating various physiological processes, including the mating behaviors. Neuropeptides are triggered by internal or external cues, and they act either by binding to the GPCRs, triggering heterotrimeric G protein signaling pathways and downstream effectors that cause behavioral expression or via the endocrine system to trigger hormonal responses for regulating specific behavior. Created in BioRender. guo, j. (2025) https://BioRender.com/jnf64vj (accessed on 28 April 2025)
